Organism: Homo sapiens
Source: CollecTRI2
Regulator class: DNA-binding transcription factor
Content: signed links from curated resources and from text mining of abstracts (ExTRI2); counts in brackets are statements of an increase or a decrease

Activated targets (23):
- ASCL1 (achaete-scute family bHLH transcription factor 1): ExTRI2; PMID 12399315
- CD14 (CD14 molecule): ExTRI2; PMID 36737643
- ERMN (ermin): ExTRI2, SIGNOR (3 up, 0 down); PMID 21221725
- GAST (gastrin): ExTRI2; PMID 23940571, 27287799
- GATA2 (GATA binding protein 2): ExTRI2; PMID 14973276
- GATA3 (GATA binding protein 3): ExTRI2; PMID 14973276
- INS (insulin): ExTRI2, GEREDB, Pavlidis2021 (2 up, 0 down); PMID 12426319, 16461554, 15028719, 24835010, 16147997
- NEUROG2 (neurogenin 2): ExTRI2; PMID 12399315
- NEUROG3 (neurogenin 3): ExTRI2; PMID 10903178
- NKX6-1 (NK6 homeobox 1): ExTRI2, GEREDB; PMID 16825303, 11076772
- NPPA (natriuretic peptide A): TRRUST; PMID 14573514
- OPRK1 (opioid receptor kappa 1): ExTRI2; PMID 17478053
- OPRM1 (opioid receptor mu 1): ExTRI2; PMID 17478053
- PLP1 (proteolipid protein 1): GEREDB; PMID 11526078
- PPA1 (inorganic pyrophosphatase 1): ExTRI2; PMID 10940482
- PPY (pancreatic polypeptide): ExTRI2, NTNU Curated; PMID 10940482
- REG1B (regenerating family member 1 beta): ExTRI2; PMID 18192873
- SKOR2 (SKI family transcriptional corepressor 2): ExTRI2; PMID 35815619
- SLIT1 (slit guidance ligand 1): ExTRI2, GEREDB (2 up, 0 down); PMID 19258013
- SOX10 (SRY-box transcription factor 10): ExTRI2; PMID 24982138
- SULF1 (sulfatase 1): ExTRI2, GEREDB (3 up, 0 down); PMID 19258013, 22071102
- TCF7L2 (transcription factor 7 like 2): ExTRI2; PMID 26771085
- UGT8 (UDP glycosyltransferase 8): ExTRI2 (4 up, 0 down); PMID 24821492

Repressed targets (24):
- ARX (aristaless related homeobox): ExTRI2 (0 up, 5 down); PMID 32149367, 21880149, 24968361
- COL5A2 (collagen type V alpha 2 chain): ExTRI2; PMID 30210629
- GHRL (ghrelin and obestatin prepropeptide): ExTRI2, NTNU Curated (3 up, 3 down); PMID 19965928
- IRX3 (iroquois homeobox 3): ExTRI2; PMID 25398016
- MAFA (MAF bZIP transcription factor A): ExTRI2, TFactS (1 up, 1 down); PMID 16847327, 17456846
- MBP (myelin basic protein): ExTRI2, TFactS, NTNU Curated (0 up, 6 down); PMID 15695521, 31020898
- MNX1 (motor neuron and pancreas homeobox 1): ExTRI2; PMID 15201216
- MSX1 (msh homeobox 1): ExTRI2; PMID 30680064
- MTOR (mechanistic target of rapamycin kinase): ExTRI2; PMID 33081032
- NEUROD1 (neuronal differentiation 1): ExTRI2 (1 up, 2 down); PMID 23408910, 30680064
- NKX3-2 (NK3 homeobox 2): ExTRI2; PMID 14504237
- OLIG1 (oligodendrocyte transcription factor 1): ExTRI2; PMID 11526078
- OLIG2 (oligodendrocyte transcription factor 2): ExTRI2 (1 up, 1 down); PMID 14573534, 11526078
- PAX6 (paired box 6): ExTRI2 (1 up, 1 down); PMID 10217145, 19258013, 18022152
- PDGFRA (platelet derived growth factor receptor alpha): ExTRI2; PMID 24449836
- PHOX2B (paired like homeobox 2B): ExTRI2 (1 up, 1 down); PMID 18506029, 12874134
- PLAU (plasminogen activator, urokinase): ExTRI2; PMID 30210629
- S1PR1 (sphingosine-1-phosphate receptor 1): ExTRI2; PMID 30210629
- SEMA7A (semaphorin 7A (JohnMiltonHagen blood group)): ExTRI2; PMID 30210629
- SIRT2 (sirtuin 2): ExTRI2, NTNU Curated (0 up, 10 down); PMID 21669943, 32882218, 31020898
- SLC2A2 (solute carrier family 2 member 2): ExTRI2; PMID 17456846
- SST (somatostatin): ExTRI2, NTNU Curated (0 up, 2 down); PMID 21856296
- TM4SF4 (transmembrane 4 L six family member 4): ExTRI2; PMID 21750032
- ZYX (zyxin): ExTRI2; PMID 26000096

Targets with no sign in the literature, given a positive sign by the database's default rules (19):
- REG3A (regenerating family member 3 alpha): NTNU Curated; PMID 18192873
- MPZ (myelin protein zero): ExTRI2; PMID 28981898
- GLTP (glycolipid transfer protein): ExTRI2; PMID 37191854
- OLIG3 (oligodendrocyte transcription factor 3): ExTRI2; PMID 25350849
- LAMA1 (laminin subunit alpha 1): ExTRI2; PMID 28981898
- SLC6A4 (solute carrier family 6 member 4): ExTRI2; PMID 36272053
- LHX6 (LIM homeobox 6): ExTRI2; PMID 33479483
- GCK (glucokinase): ExTRI2; PMID 12426319
- CD52 (CD52 molecule): ExTRI2, GEREDB, NTNU Curated; PMID 19735946
- PAX4 (paired box 4): ExTRI2; PMID 12426319
- MIR132 (microRNA 132): ExTRI2; PMID 27402838
- SOX1 (SRY-box transcription factor 1): ExTRI2; PMID 19723505
- PSEN2 (presenilin 2): ExTRI2; PMID 27177724
- TPH2 (tryptophan hydroxylase 2): ExTRI2; PMID 36272053
- LMX1A (LIM homeobox transcription factor 1 alpha): ExTRI2; PMID 27287799
- STEAP1 (STEAP family member 1): ExTRI2; PMID 34073779
- LMX1B (LIM homeobox transcription factor 1 beta): ExTRI2; PMID 14602809
- MIR212 (microRNA 212): ExTRI2; PMID 27402838
- NPY (neuropeptide Y): ExTRI2; PMID 27287799

Regulator: NKX2-2 (NK2 homeobox 2)
